# Prenyltransferase alpha subunit repeat containing
Organism: Homo sapiens
Source: HGNC, mainclass

Members (3):
FNTA, PTAR1, RABGGTA